Caption: The digestive pathway of C3G. A small portion of C3G is metabolized by microorganisms in the oral cavity to the corresponding chalcone. The stomach then rapidly absorbs a large portion of C3G, while the remaining C3G is absorbed through passive diffusion in the small intestine and broken down by microorganisms in the colon. The metabolites of C3G also enter the liver through the enterohepatic circulation and blood circulation to form methyl- and sulfate-conjugated metabolites
Paper: Cyanidin-3-glucoside: targeting atherosclerosis through gut microbiota and anti-inflammation. Zihan Tang, et al. Front Nutr. 2025;12(NA). PMC12256495, F2
Pathway figure: Digestive pathway of C3G
